Pathway: Carotenoid biosynthesis
Organism: Haematococcus lacustris (Green alga) (Haematococcus pluvialis)

Class: Carotenoid biosynthesis

Member: Beta-carotene 4-ketolase 3, gene BKT3, UniProt Q6J3N5, EC 1.14.99.63
  echinenone + 2 AH2 + 2 O2 => canthaxanthin + 2 A + 3 H2O [RHEA:55664] PMID:16242201, PMID:21398427, PMID:22526507
  all-trans-beta-carotene + 2 AH2 + 2 O2 => echinenone + 2 A + 3 H2O [RHEA:55660] PMID:16242201, PMID:21398427, PMID:22526507
  Evidence for the pathway: curator inference
